Pathway figure: Wnt signaling and Alzheimer’s pathology
Paper: Chronic noise exposure exacerbates AD-like neuropathology in SAMP8 mice in relation to Wnt signaling in the PFC and hippocampus. Donghong Su, et al. Sci Rep. 2018;8:14622. PMC6168589, F6

Caption: A simplified model of the relationship between Wnt signaling and AD pathology. Chronic noise exposure and aging could induce activation of Dkk-1, a Wnt pathway inhibitor. In the one hand, in absence of Wnt ligands, Dvl protein expression decreased and both β-catenin and tau are phosphorylated by GSK-3β, in the other hand, without the inhibition of Wnt, the expression of Aβ significantly increased, which further exacerbates the downregulation of wnt. All of this indicates that the AD-like neuropathology observed in mice of accelerated aging after chronic noise is likely to be the result of dysregulation of Wnt signaling. Dkk-1, Dickkopf-related protein 1; Dvl, disheveled; p, phosphorylation.
